# TSPAN10
Organism: Homo sapiens
Identifier: Q9H1Z9
Protein name: Tetraspanin-10

Regulation collected from pathway and interaction resources:
1. ADAM10 (Disintegrin and metalloproteinase domain-containing protein 10) acts on TSPAN10 [CellTalkDB, Cellinker; PMID 28687716, 23035126]

Intercellular roles and location: adhesion, cell adhesion, extracellular, plasma membrane, plasma membrane transmembrane, receptor, transmembrane